butralin
organism not stated, Comparative Toxicogenomics Database, MeSH C006852

Butralin affects the expression of:
- PLAUR, SERPINE1 (PMID 21788198)

Butralin results in decreased expression of:
- CCL2 (PMID 21788198)
